A human disease entry

Genes:
- TKT (transketolase)

Pathways:
- Pentose phosphate pathway (hsa00030)

The disease described above: Short stature, developmental delay, congenital heart defect
KEGG disease H02439
Category: Inherited metabolic disorder

Short stature, developmental delay, congenital heart defect (SDDHD) is an autosomal recessive syndrome caused by mutations in TKT, that encodes transketolase. Transketolase is a thiamine-dependent enzyme in the pentose phosphate pathway. Transketolase deficiency reduces NADPH synthesis and nucleic acid synthesis and cell division and could explain the problems with growth.

Classification:
- Human diseases in ICD-11 classification > 05 Endocrine, nutritional or metabolic diseases > Metabolic disorders > Inborn errors of metabolism > 5C51  Inborn errors of carbohydrate metabolism

Cross-references:
- ICD-11: 5C51.0
- OMIM: 617044

References:
- Boyle L et al. Mutations in TKT Are the Cause of a Syndrome Including Short Stature, Developmental Delay, and Congenital Heart Defects. Am J Hum Genet 98:1235-1242 (2016) doi:10.1016/j.ajhg.2016.03.030
